# bis(5'-nucleosyl)-tetraphosphatase (asymmetrical)
EC 3.6.1.17
Class: Hydrolases > Acting on acid anhydrides > In phosphorus-containing anhydrides
Systematic name: P1,P4-bis(5'-nucleosyl)-tetraphosphate nucleotidohydrolase
Also called: bis(5'-guanosyl)-tetraphosphatase; bis(5'-adenosyl)-tetraphosphatase; diguanosinetetraphosphatase (asymmetrical); dinucleosidetetraphosphatase (asymmetrical); diadenosine P1,P4-tetraphosphatase; dinucleoside tetraphosphatase; 1-P,4-P-bis(5'-nucleosyl)-tetraphosphate nucleotidohydrolase

[Reaction]
* P1,P4-bis(5'-guanosyl) tetraphosphate + H2O = GTP + GMP

[Reactions in KEGG]
* P1,P4-Bis(5'-adenosyl)tetraphosphate + H2O <=> ATP + AMP (R00184)
* P1,P4-Bis(5'-uridyl) tetraphosphate + H2O <=> UTP + UMP (R00969)
* P1,P4-Bis(5'-xanthosyl) tetraphosphate + H2O <=> XTP + Xanthosine 5'-phosphate (R02805)
* P1,P4-Bis(5'-guanosyl) tetraphosphate + H2O <=> GTP + GMP (R01232)

[Substrates]
* P1,P4-bis(5'-guanosyl) tetraphosphate; H2O

[Products]
* GTP; GMP

[Pathways]
* Purine metabolism (map00230)
* Pyrimidine metabolism (map00240)
* Metabolic pathways (map01100)

[Comment]
* Also acts on bis(5'-xanthosyl)-tetraphosphate and, more slowly, on bis(5'-adenosyl)-tetraphosphate and bis(5'-uridyl)-tetraphosphate [cf. EC 3.6.1.41 bis(5'-nucleosyl)-tetraphosphatase (symmetrical)]

[Orthologs]
* bis(5'-nucleosidyl)-tetraphosphatase (NUDT2, K01518): human NUDT2
* bis(5'-nucleosidyl)-tetraphosphatase (NUDT25, NUDX25, K26955): Arabidopsis NUDX25

[History]
* EC 3.6.1.17 created 1972, modified 1976, modified 1986

[References]
* Jakubowski H and Guranowski A. Enzymes hydrolyzing ApppA and/or AppppA in higher plants. Purification and some properties of diadenosine triphosphatase, diadenosine tetraphosphatase, and phosphodiesterase from yellow lupin (Lupinus luteus) seeds. J Biol Chem 258:9982-9 (1983) PMID:6309793
* Vallejo CG et al. Dinucleosidasetetraphosphatase in rat liver and Artemia salina. Biochim Biophys Acta 438:304-9 (1976) PMID:181087
* Warner AH and Finamore FJ. Isolation, purification, and characterization of P1,P4-diguanosine 5'-tetraphosphate asymmetrical-pyrophosphohydrolase from brine shrimp eggs. Biochemistry 4:1568-75 (1965) PMID:4955726
